Target: fatty acid binding protein 1
Class: protein
Family: Fatty acid-binding proteins
Genes: human FABP1; mouse Fabp1; rat Fabp1

Ligands:
1. Approved drug: fenofibrate (inhibitor, inhibition; pKi 7.6; rat; PMID 18533710)
2. HTS01037 (inhibitor, inhibition; pKi 5.1; mouse; PMID 19754198)
3. fenofibric acid (inhibitor, inhibition; pKi 6.5; rat; PMID 18533710)